rRNA-fragments (cpd36941) in ModelSEED biochemistry

Synonyms: an rRNA fragment

MetaCyc rRNA-fragments

Formed in:
- H2O + YHAV-DEGRADATION-SUBSTRATE-RRNA <=> 2 rRNA-fragments (rxn43009, EC 3.1.26.1)
- H2O + ssRNAs <=> 2 rRNA-fragments (rxn47180)
- 2 H2O + 9S-RRNA <=> 5S-rRNAs + 2 rRNA-fragments (rxn47508)
- H2O + 23S-rRNAs <=> 2 rRNA-fragments (rxn48430)